abiraterone
Sus scrofa, Comparative Toxicogenomics Database, MeSH C089740

Effects on cell and tissue processes:
- abiraterone results in decreased estrogen secretion, in Testis, Organoids (PMID 38897308)
- [abiraterone results in decreased estrogen secretion] which results in decreased abundance of Estradiol, in Testis, Organoids, Extracellular Fluid (PMID 38897308)
- abiraterone results in increased progesterone secretion, in Testis, Organoids (PMID 38897308)
- [abiraterone results in increased progesterone secretion] which results in increased abundance of Progesterone, in Testis, Organoids, Extracellular Fluid (PMID 38897308)
- abiraterone results in decreased testosterone secretion, in Testis, Organoids (PMID 38897308)
- [abiraterone results in decreased testosterone secretion] which results in decreased abundance of Testosterone, in Testis, Organoids, Extracellular Fluid (PMID 38897308)
